ARHGAP24 (Rho GTPase activating protein 24)
Signalling relations curated in SPIKE. Organism: Homo sapiens.

Member of: RhoGAPs (family)
Interacts with: CDC42 (Y2H) [PMID 17145710]; FLNA (Y2H) [PMID 16862148, 17145710]